MNXR205001: reaction in the MetaNetX namespace

Reaction: glycoursodeoxycholate (MNXM1560466) + CoA (MNXM727276) = glycine (MNXM29) + ursodeoxycholoyl-CoA (MNXM722419)
Mass and charge balanced.

The same reaction in each source database:
- VMH HC02196c: Glycine + Ursodeoxycholyl Coenzyme A => h + Coenzyme A + glycoursodeoxycholate
